Reaction: 4'-Methoxyphenylacetamide + glyoxylate = 4'-Methoxyphenylacetyl-alpha-hydroxyglycine
Not balanced or not checked.
Compounds:
- 4'-Methoxyphenylacetamide (MNXM1137454; sabiorkM:32103)
- glyoxylate (MNXM69; chebi:36655), C2HO3, charge -1, SMILES O=CC(=O)[O-]
- 4'-Methoxyphenylacetyl-alpha-hydroxyglycine (MNXM1137455; sabiorkM:32104)

The same reaction in each source database:
- SABIO-RK: 4'-Methoxyphenylacetyl-alpha-hydroxyglycine = Glyoxylate + 4'-Methoxyphenylacetamide

Names: ureidoglycolate lyase
EC numbers: 4.3.2.3 (ureidoglycolate lyase)
Source identifiers: SABIO-RK 15744
MetaNetX MNXR195130
